Ortholog: dodecanoy-ACP synthase
KEGG ortholog K21789
Symbol: redR

## Reactions catalysed
* Malonyl-CoA + Acetyl-CoA <=> Dodecanoyl-[acyl-carrier protein] (R11671)

## Pathways
* Prodigiosin biosynthesis (map00333)
* Biosynthesis of secondary metabolites (map01110)

## Cross-references
* COG: COG0304

## References
* Williamson NR et al. Biosynthesis of the red antibiotic, prodigiosin, in Serratia: identification of a novel 2-methyl-3-n-amyl-pyrrole (MAP) assembly pathway, definition of the terminal condensing enzyme, and implications for undecylprodigiosin biosynthesis in Streptomyces. Mol Microbiol 56:971-89 (2005) doi:10.1111/j.1365-2958.2005.04602.x
